Equation: 2'-deoxyadenosine + H2O + H(+) = 2'-deoxyinosine + NH4(+)
Participants:
- 2'-deoxyadenosine: CHEBI:17256; formula C10H13N5O3, charge 0; SMILES Nc1ncnc2c1ncn2[C@H]1C[C@H](O)[C@@H](CO)O1
- H2O [water]: CHEBI:15377; formula H2O, charge 0; SMILES O
- H(+) [hydron]: CHEBI:15378; formula H, charge 1; SMILES [H+]
- 2'-deoxyinosine: CHEBI:28997; formula C10H12N4O4, charge 0; SMILES O=c1[nH]cnc2c1ncn2[C@H]1C[C@H](O)[C@@H](CO)O1
- NH4(+) [ammonium]: CHEBI:28938; formula H4N, charge 1; SMILES [NH4+]
Reaction SMILES (left to right): NC1=C2N=CN([C@H]3C[C@H](O)[C@@H](CO)O3)C2=NC=N1.[H]O[H].[H+]>>O=C1NC=NC2=C1N=CN2[C@H]1C[C@H](O)[C@@H](CO)O1.[H][N+]([H])([H])[H]
Status: approved, chemically balanced.

Enzymes curated in Swiss-Prot (134 proteins, 133 organisms):
- Aedes albopictus (Asian tiger mosquito) (Stegomyia albopicta): (Q5MIX2; experimental; PMID:37794048)
- Escherichia coli (strain K12): add (P22333; physiological direction left-to-right; experimental; PMID:357905)
- Homo sapiens (Human): ADA (P00813; physiological direction left-to-right; experimental; PMID:9361033)
- Mus musculus (Mouse): Ada (P03958; physiological direction left-to-right; experimental; PMID:10720488)
- Streptomyces coelicolor (strain ATCC BAA-471 / A3(2) / M145): add1 (Q9AK25; physiological direction left-to-right; experimental; PMID:21511036); add2 (Q9X7T2; physiological direction left-to-right; by sequence model)
- Aliivibrio fischeri (strain ATCC 700601 / ES114) (Vibrio fischeri): add (Q5E8Q8; physiological direction left-to-right; by sequence model)
- Aliivibrio fischeri (strain MJ11) (Vibrio fischeri): add (B5FFC4; physiological direction left-to-right; by sequence model)
- Bos taurus (Bovine): ADA (P56658; physiological direction left-to-right; by similarity)
- Clostridium acetobutylicum (strain ATCC 824 / DSM 792 / JCM 1419 / IAM 19013 / LMG 5710 / NBRC 13948 / NRRL B-527 / VKM B-1787 / 2291 / W): add (Q97EV1; physiological direction left-to-right; by sequence model)
- Clostridium botulinum (strain 657 / Type Ba4): add (C3L357; physiological direction left-to-right; by sequence model)
- Clostridium botulinum (strain ATCC 19397 / Type A): add (A7FSN7; physiological direction left-to-right; by sequence model)
- Clostridium botulinum (strain Hall / ATCC 3502 / NCTC 13319 / Type A): add (A5I0I2; physiological direction left-to-right; by sequence model)
- Clostridium botulinum (strain Kyoto / Type A2): add (C1FVJ1; physiological direction left-to-right; by sequence model)
- Clostridium botulinum (strain Langeland / NCTC 10281 / Type F): add (A7GC28; physiological direction left-to-right; by sequence model)
- Clostridium botulinum (strain Loch Maree / Type A3): add (B1KY93; physiological direction left-to-right; by sequence model)
- Clostridium botulinum (strain Okra / Type B1): add (B1IHX4; physiological direction left-to-right; by sequence model)
- Clostridium kluyveri (strain ATCC 8527 / DSM 555 / NBRC 12016 / NCIMB 10680 / K1): add (A5N6F5; physiological direction left-to-right; by sequence model)
- Clostridium kluyveri (strain NBRC 12016): add (B9DZX5; physiological direction left-to-right; by sequence model)
- Clostridium perfringens (strain 13 / Type A): add (Q8XHH8; physiological direction left-to-right; by sequence model)
- Clostridium perfringens (strain ATCC 13124 / DSM 756 / JCM 1290 / NCIMB 6125 / NCTC 8237 / Type A): add (Q0TME7; physiological direction left-to-right; by sequence model)
- Clostridium perfringens (strain SM101 / Type A): add (Q0SQ45; physiological direction left-to-right; by sequence model)
- Danio rerio (Zebrafish) (Brachydanio rerio): ada (Q6DG22; physiological direction left-to-right; by similarity)
- Edwardsiella ictaluri (strain 93-146): add (C5BDE0; physiological direction left-to-right; by sequence model)
- Enterobacter sp. (strain 638): add (A4W9X4; physiological direction left-to-right; by sequence model)
- Enterococcus faecalis (strain ATCC 700802 / V583): add (Q839J4; physiological direction left-to-right; by sequence model)
- Erwinia tasmaniensis (strain DSM 17950 / CFBP 7177 / CIP 109463 / NCPPB 4357 / Et1/99): add (B2VK11; physiological direction left-to-right; by sequence model)
- Escherichia coli (strain 55989 / EAEC): add (B7L5H5; physiological direction left-to-right; by sequence model)
- Escherichia coli (strain ATCC 8739 / DSM 1576 / NBRC 3972 / NCIMB 8545 / WDCM 00012 / Crooks): add (B1IQD2; physiological direction left-to-right; by sequence model)
- Escherichia coli (strain K12 / DH10B): add (B1XF88; physiological direction left-to-right; by sequence model)
- Escherichia coli (strain K12 / MC4100 / BW2952): add (C4ZY85; physiological direction left-to-right; by sequence model)
- Escherichia coli (strain SE11): add (B6IB57; physiological direction left-to-right; by sequence model)
- Escherichia coli (strain SMS-3-5 / SECEC): add (B1LER3; physiological direction left-to-right; by sequence model)
- Escherichia coli (strain UTI89 / UPEC): add (Q1RBH5; physiological direction left-to-right; by sequence model)
- Escherichia coli O127:H6 (strain E2348/69 / EPEC): add (B7URW2; physiological direction left-to-right; by sequence model)
- Escherichia coli O139:H28 (strain E24377A / ETEC): add (A7ZM83; physiological direction left-to-right; by sequence model)
- Escherichia coli O157:H7: add (Q8X661; physiological direction left-to-right; by sequence model)
- Escherichia coli O157:H7 (strain EC4115 / EHEC): add (B5Z457; physiological direction left-to-right; by sequence model)
- Escherichia coli O17:K52:H18 (strain UMN026 / ExPEC): add (B7NB76; physiological direction left-to-right; by sequence model)
- Escherichia coli O1:K1 / APEC: add (A1ABG8; physiological direction left-to-right; by sequence model)
- Escherichia coli O45:K1 (strain S88 / ExPEC): add (B7M9X6; physiological direction left-to-right; by sequence model)
- Escherichia coli O6:H1 (strain CFT073 / ATCC 700928 / UPEC): add (Q8FH99; physiological direction left-to-right; by sequence model)
- Escherichia coli O6:K15:H31 (strain 536 / UPEC): add (Q0THK5; physiological direction left-to-right; by sequence model)
- Escherichia coli O7:K1 (strain IAI39 / ExPEC): add (B7NU11; physiological direction left-to-right; by sequence model)
- Escherichia coli O8 (strain IAI1): add (B7M0H9; physiological direction left-to-right; by sequence model)
- Escherichia coli O81 (strain ED1a): add (B7MVA0; physiological direction left-to-right; by sequence model)
- Escherichia coli O9:H4 (strain HS): add (A8A0G5; physiological direction left-to-right; by sequence model)
- Gallus gallus (Chicken): ADA (Q5ZKP6; physiological direction left-to-right; by similarity)
- Haemophilus ducreyi (strain 35000HP / ATCC 700724): add (Q7VNV1; physiological direction left-to-right; by sequence model)
- Klebsiella pneumoniae subsp. pneumoniae (strain ATCC 700721 / MGH 78578): add (A6T9W8; physiological direction left-to-right; by sequence model)
- Klebsiella variicola (strain 342) (Klebsiella pneumoniae): add (B5XWQ7; physiological direction left-to-right; by sequence model)
- Lacticaseibacillus casei (strain BL23) (Lactobacillus casei): add (B3W9T6; physiological direction left-to-right; by sequence model)
- Lacticaseibacillus paracasei (strain ATCC 334 / BCRC 17002 / CCUG 31169 / CIP 107868 / KCTC 3260 / NRRL B-441) (Lactobacillus paracasei): add (Q036B8; physiological direction left-to-right; by sequence model)
- Lactococcus lactis subsp. lactis (strain IL1403) (Streptococcus lactis): add (Q9CIR9; physiological direction left-to-right; by sequence model)
- Mycobacterium avium (strain 104): add (A0QKJ4; physiological direction left-to-right; by sequence model)
- Mycobacterium bovis (strain ATCC BAA-935 / AF2122/97): add (P63908; physiological direction left-to-right; by sequence model)
- Mycobacterium bovis (strain BCG / Pasteur 1173P2): add (A1KP00; physiological direction left-to-right; by sequence model)
- Mycobacterium leprae (strain Br4923): add (B8ZUW8; physiological direction left-to-right; by sequence model)
- Mycobacterium leprae (strain TN): add (Q9CCL9; physiological direction left-to-right; by sequence model)
- Mycobacterium marinum (strain ATCC BAA-535 / M): add (B2HDU8; physiological direction left-to-right; by sequence model)
- Mycobacterium sp. (strain JLS): add (A3PVY4; physiological direction left-to-right; by sequence model)
- Mycobacterium sp. (strain KMS): add (A1UCA4; physiological direction left-to-right; by sequence model)
- Mycobacterium sp. (strain MCS): add (Q1BCN9; physiological direction left-to-right; by sequence model)
- Mycobacterium tuberculosis (strain ATCC 25177 / H37Ra): add (A5U7Y8; physiological direction left-to-right; by sequence model)
- Mycobacterium tuberculosis (strain ATCC 25618 / H37Rv): add (P63907; physiological direction left-to-right; by sequence model)
- Mycobacterium ulcerans (strain Agy99): add (A0PNJ1; physiological direction left-to-right; by sequence model)
- Mycobacteroides abscessus (strain ATCC 19977 / DSM 44196 / CCUG 20993 / CIP 104536 / JCM 13569 / NCTC 13031 / TMC 1543 / L948) (Mycobacterium abscessus): add (B1MFZ9; physiological direction left-to-right; by sequence model)
- Mycolicibacterium gilvum (strain PYR-GCK) (Mycobacterium gilvum (strain PYR-GCK)): add (A4TEW1; physiological direction left-to-right; by sequence model)
- Mycolicibacterium paratuberculosis (strain ATCC BAA-968 / K-10) (Mycobacterium paratuberculosis): add (Q73UD0; physiological direction left-to-right; by sequence model)
- Mycolicibacterium vanbaalenii (strain DSM 7251 / JCM 13017 / BCRC 16820 / KCTC 9966 / NRRL B-24157 / PYR-1) (Mycobacterium vanbaalenii): add (A1T5H1; physiological direction left-to-right; by sequence model)
- Pectobacterium atrosepticum (strain SCRI 1043 / ATCC BAA-672) (Erwinia carotovora subsp. atroseptica): add (Q6D4X4; physiological direction left-to-right; by sequence model)
- Pectobacterium carotovorum subsp. carotovorum (strain PC1): add (C6DH28; physiological direction left-to-right; by sequence model)
- Photorhabdus laumondii subsp. laumondii (strain DSM 15139 / CIP 105565 / TT01) (Photorhabdus luminescens subsp. laumondii): add (Q7N4H5; physiological direction left-to-right; by sequence model)
- Proteus mirabilis (strain HI4320): add (B4EVZ1; physiological direction left-to-right; by sequence model)
- Pseudoalteromonas translucida (strain TAC 125): add (Q3IF68; physiological direction left-to-right; by sequence model)
- Rattus norvegicus (Rat): Ada (Q920P6; physiological direction left-to-right; by similarity)
- Salmonella agona (strain SL483): add (B5F6I4; physiological direction left-to-right; by sequence model)
- Salmonella dublin (strain CT_02021853): add (B5FIE1; physiological direction left-to-right; by sequence model)
- Salmonella enteritidis PT4 (strain P125109): add (B5QUG0; physiological direction left-to-right; by sequence model)
- Salmonella gallinarum (strain 287/91 / NCTC 13346): add (B5RAJ6; physiological direction left-to-right; by sequence model)
- Salmonella heidelberg (strain SL476): add (B4THP5; physiological direction left-to-right; by sequence model)
- Salmonella newport (strain SL254): add (B4T5A0; physiological direction left-to-right; by sequence model)
- Salmonella paratyphi C (strain RKS4594): add (C0Q502; physiological direction left-to-right; by sequence model)
- Salmonella schwarzengrund (strain CVM19633): add (B4TVC7; physiological direction left-to-right; by sequence model)
- Salmonella typhi: add (Q8Z6R2; physiological direction left-to-right; by sequence model)
- Salmonella typhimurium (strain LT2 / SGSC1412 / ATCC 700720): add (Q8ZPL9; physiological direction left-to-right; by sequence model)
- Serratia proteamaculans (strain 568): add (A8GE12; physiological direction left-to-right; by sequence model)
- Shewanella amazonensis (strain ATCC BAA-1098 / SB2B): add (A1S1P1; physiological direction left-to-right; by sequence model)
- Shewanella baltica (strain OS155 / ATCC BAA-1091): add (A3CYL9; physiological direction left-to-right; by sequence model)
- Shewanella baltica (strain OS185): add (A6WUH7; physiological direction left-to-right; by sequence model)
- Shewanella baltica (strain OS195): add (A9KWZ3; physiological direction left-to-right; by sequence model)
- Shewanella baltica (strain OS223): add (B8EDT7; physiological direction left-to-right; by sequence model)
- Shewanella denitrificans (strain OS217 / ATCC BAA-1090 / DSM 15013): add (Q12I24; physiological direction left-to-right; by sequence model)
- Shewanella frigidimarina (strain NCIMB 400): add (Q08A11; physiological direction left-to-right; by sequence model)
- Shewanella halifaxensis (strain HAW-EB4): add (B0TT81; physiological direction left-to-right; by sequence model)
- Shewanella loihica (strain ATCC BAA-1088 / PV-4): add (A3QJD9; physiological direction left-to-right; by sequence model)
- Shewanella oneidensis (strain ATCC 700550 / JCM 31522 / CIP 106686 / LMG 19005 / NCIMB 14063 / MR-1): add (Q8E8D4; physiological direction left-to-right; by sequence model)
- Shewanella pealeana (strain ATCC 700345 / ANG-SQ1): add (A8H819; physiological direction left-to-right; by sequence model)
- Shewanella piezotolerans (strain WP3 / JCM 13877): add (B8CV32; physiological direction left-to-right; by sequence model)
- Shewanella putrefaciens (strain CN-32 / ATCC BAA-453): add (A4YCD7; physiological direction left-to-right; by sequence model)
- Shewanella sp. (strain ANA-3): add (A0L2R5; physiological direction left-to-right; by sequence model)
- Shewanella sp. (strain MR-4): add (Q0HD92; physiological direction left-to-right; by sequence model)
- Shewanella sp. (strain MR-7): add (Q0HPH4; physiological direction left-to-right; by sequence model)
- Shewanella sp. (strain W3-18-1): add (A1RDZ6; physiological direction left-to-right; by sequence model)
- Shewanella woodyi (strain ATCC 51908 / MS32): add (B1KHA6; physiological direction left-to-right; by sequence model)
- Shigella boydii serotype 18 (strain CDC 3083-94 / BS512): add (B2U2C1; physiological direction left-to-right; by sequence model)
- Shigella boydii serotype 4 (strain Sb227): add (Q320Y0; physiological direction left-to-right; by sequence model)
- Shigella dysenteriae serotype 1 (strain Sd197): add (Q32FF0; physiological direction left-to-right; by sequence model)
- Shigella flexneri: add (Q83RC0; physiological direction left-to-right; by sequence model)
- Shigella flexneri serotype 5b (strain 8401): add (Q0T4F4; physiological direction left-to-right; by sequence model)
- Shigella sonnei (strain Ss046): add (Q3Z1X8; physiological direction left-to-right; by sequence model)
- Streptococcus agalactiae serotype III (strain NEM316): add (P63909; physiological direction left-to-right; by sequence model)
- Streptococcus agalactiae serotype Ia (strain ATCC 27591 / A909 / CDC SS700): add (Q3K2D4; physiological direction left-to-right; by sequence model)
- Streptococcus agalactiae serotype V (strain ATCC BAA-611 / 2603 V/R): add (P63910; physiological direction left-to-right; by sequence model)
- Streptococcus equi subsp. equi (strain 4047): add (C0M691; physiological direction left-to-right; by sequence model)
- Streptococcus equi subsp. zooepidemicus (strain H70): add (C0MHB1; physiological direction left-to-right; by sequence model)
- Streptococcus equi subsp. zooepidemicus (strain MGCS10565): add (B4U295; physiological direction left-to-right; by sequence model)
- Streptococcus mutans serotype c (strain ATCC 700610 / UA159): add (Q8DTN8; physiological direction left-to-right; by sequence model)
- Streptococcus thermophilus (strain ATCC BAA-250 / LMG 18311): add (Q5M4W6; physiological direction left-to-right; by sequence model)
- Streptococcus thermophilus (strain ATCC BAA-491 / LMD-9): add (Q03L81; physiological direction left-to-right; by sequence model)
- Vibrio atlanticus (strain LGP32) (Vibrio splendidus (strain Mel32)): add (B7VQ44; physiological direction left-to-right; by sequence model)
- Vibrio cholerae serotype O1 (strain ATCC 39315 / El Tor Inaba N16961): add (Q9KNI7; physiological direction left-to-right; by sequence model)
- Vibrio cholerae serotype O1 (strain ATCC 39541 / Classical Ogawa 395 / O395): add (A5F4Q2; physiological direction left-to-right; by sequence model)
- Vibrio cholerae serotype O1 (strain M66-2): add (C3LSH8; physiological direction left-to-right; by sequence model)
- Vibrio parahaemolyticus serotype O3:K6 (strain RIMD 2210633): add (Q87TF3; physiological direction left-to-right; by sequence model)
- Vibrio vulnificus (strain CMCP6): add (Q8D6Q8; physiological direction left-to-right; by sequence model)
- Vibrio vulnificus (strain YJ016): add (Q7MDL6; physiological direction left-to-right; by sequence model)
- Xenopus laevis (African clawed frog): ada (Q6GP70; physiological direction left-to-right; by similarity)
- Xenopus tropicalis (Western clawed frog) (Silurana tropicalis): ada (Q63ZU0; physiological direction left-to-right; by similarity)
- Yersinia enterocolitica serotype O:8 / biotype 1B (strain NCTC 13174 / 8081): add (A1JML4; physiological direction left-to-right; by sequence model)
- Yersinia pseudotuberculosis serotype I (strain IP32953): add (Q66AF0; physiological direction left-to-right; by sequence model)
- Yersinia pseudotuberculosis serotype IB (strain PB1/+): add (B2K4L5; physiological direction left-to-right; by sequence model)
- Yersinia pseudotuberculosis serotype O:1b (strain IP 31758): add (A7FHX5; physiological direction left-to-right; by sequence model)
- Yersinia pseudotuberculosis serotype O:3 (strain YPIII): add (B1JKL9; physiological direction left-to-right; by sequence model)

Literature: PMID:11223861, PMID:10718633

Enzyme classification: EC 3.5.4.4, adenosine deaminase
Gene Ontology function: GO:0046936 2'-deoxyadenosine deaminase activity
Cross-references: EcoCyc ADDALT-RXN; MetaCyc ADDALT-RXN; Reactome R-HSA-74241.7; KEGG R02556
Rhea entry RHEA:28190.
